Organism: Nocardioides sp. (strain ATCC BAA-499 / JS614)

Sub-pathway: L-arginine from L-ornithine and carbamoyl phosphate
Step 2 of 3: Argininosuccinate synthase, gene argG (Noca_2474), UniProt A1SJJ3, EC 6.3.4.5
  L-citrulline + L-aspartate + ATP = 2-(N(omega)-L-arginino)succinate + AMP + diphosphate + H(+) [RHEA:10932]
  Location: Cytoplasm
  Evidence for the pathway: by sequence model
Step 3 of 3: Argininosuccinate lyase, gene argH (Noca_2475), UniProt A1SJJ4, EC 4.3.2.1
  2-(N(omega)-L-arginino)succinate = fumarate + L-arginine [RHEA:24020]
  Location: Cytoplasm
  Evidence for the pathway: by sequence model

Sub-pathway: N(2)-acetyl-L-ornithine from L-glutamate
Step 2 of 4: Acetylglutamate kinase, gene argB (Noca_2470), UniProt A1SJI9, EC 2.7.2.8
  N-acetyl-L-glutamate + ATP = N-acetyl-L-glutamyl 5-phosphate + ADP [RHEA:14629]
  Location: Cytoplasm
  Evidence for the pathway: by sequence model

Pathway: L-arginine biosynthesis (amino-acid biosynthesis) in Nocardioides sp. (strain ATCC BAA-499 / JS614).
